Enzyme: Xaa-Xaa-Pro tripeptidyl-peptidase
EC 3.4.14.12
Class: Hydrolases > Acting on peptide bonds (peptidases) > Dipeptidyl-peptidases and tripeptidyl-peptidases
Also called: prolyltripeptidyl amino peptidase; prolyl tripeptidyl peptidase; prolyltripeptidyl aminopeptidase; PTP-A; TPP

[Reaction]
Hydrolysis of Xaa-Xaa-Pro!Yaa- releasing the N-terminal tripeptide of a peptide with Pro as the third residue (position P1) and where Yaa is not proline

[Comment]
This cell-surface-associated serine exopeptidase is found in the Gram-negative, anaerobic bacterium Porphyromonas gingivalis, which has been implicated in adult periodontal disease [1]. The enzyme releases the N-terminal tripeptide of peptides, such as interleukin-6. It has an absolute requirement for a proline residue at the P1 position but is completely inactivated by a proline residue at the P1' position [1]. The size of the peptide does not affect the rate of reaction [1].

[Orthologs]
Xaa-Xaa-Pro tripeptidyl-peptidase (ptpA, K18574)

[History]
EC 3.4.14.12 created 2006

[References]
Banbula A et al. Prolyl tripeptidyl peptidase from Porphyromonas gingivalis. A novel enzyme with possible pathological implications for the development of periodontitis. J Biol Chem 274:9246-52 (1999) PMID:10092598
Fujimura S et al. Isolation and properties of a tripeptidyl peptidase from a periodontal pathogen Prevotella nigrescens. FEMS Microbiol Lett 219:305-9 (2003) PMID:12620636
